Relations of Homo sapiens KDSR in Comparative Toxicogenomics Database, through Pathway Commons
This database curates links between chemicals and genes. Its gene-to-gene pairs are inferred by rule, often only because both genes are linked to the same chemical, so the cited papers may not show a direct effect.

KDSR has its expression controlled by NOG [PMID 27188386].
KDSR is affected by 2,3,7,8-tetrachlorodibenzodioxine [PMID 23152189, 28238261]; 4,4'-sulfonyldiphenol [PMID 34186270]; Vincristine [PMID 23649840]; all-trans-retinoic acid [PMID 23724009, 33167477]; benzo[a]pyrene diol epoxide I [PMID 20382639]; bisphenol A [PMID 25181051, 29275510, 30816183, 32528016, 34186270]; carbamazepine [PMID 25979313]; copper(II) sulfate [PMID 19549813]; cyclosporin A [PMID 25562108]; dorsomorphin [PMID 27188386]; endosulfan [PMID 26615145]; gallic acid [PMID 34408198]; levonorgestrel [PMID 19074003]; mercury dichloride [PMID 27188386]; paracetamol [PMID 21420995]; phenylmercury acetate [PMID 26272509, 27188386]; potassium dichromate [PMID 23718831]; progesterone [PMID 18070364]; silicon dioxide [PMID 25895662]; sunitinib [PMID 31533062]; tert-butyl hydroperoxide [PMID 15336504]; testosterone undecanoate [PMID 19074003]; trichostatin A [PMID 24935251]; urethane [PMID 28818685]; valproic acid [PMID 23179753, 24935251, 27188386, 29154799].